Causal activity model. Organism: Danio rerio.

1. activity of mrpl58 [mutant phenotype: PMID 40376928]
   is causally upstream of or within swimming behavior [mutant phenotype: PMID 40376928]

Gene products: mrpl58

Model: Swimming behavior enabled by mrpl58 Drer